Type: protein
Organism: Homo sapiens

Curated causal relations that act on it:
- CRYAA (Alpha-crystallin A chain) up-regulates the activity of [this protein] by binding.
  Evidence (PMID 22982024; Homo sapiens): Aberrant protein interactions can lead to aggregation and insolubilization, such as occurs during cataract formation. Deamidation, a prevalent age-related modification in the lens of the eye, decreases stability of the major lens proteins, crystallins. Deamidation did not disrupt specific αA/βB2 interactions but favored aggregation before complex formation with αA. We conclude that deamidation contributes to cataract formation through destabilization of crystallins before they can be rescued by α-crystallin.
- [this protein] ([this protein]) up-regulates the activity of [this protein] by binding.
  Evidence (PMID 16319073; Homo sapiens): βB2-crystallin is the major component of β-crystallin and is a dimer at low concentrations. At high concentrations or in the lens, βB2-crystallin forms hetero-oligomers with other β-crystallins. These oligomeric β-crystallins further participate in the formation of a supramolecular assembly that is important in lens function-lens transparency.

Regulated entity: CRYBB2
Identifier: P43320
Protein name: Beta-crystallin B2